YPR172W (SGD:S000006376)
GO-CAM causal activity model. Organism: Saccharomyces cerevisiae S288C.

Annotated activities:
- YPR172W has no recorded molecular function [GO_REF:0000015]
- YPR172W has no recorded biological process [GO_REF:0000015]
Other statements:
- YPR172W (located in cytoplasm) [PMID 11914276]
- YPR172W (located in nucleus) [PMID 14562095]